Organism: Homo sapiens
Source: DisGeNet, disease

Members (3):
ALDH7A1, PLPBP, SLC13A5

Category: Deficiency of glutamate decarboxylase